PRR14: innate immunity interactions
Curated in InnateDB. Organism: Homo sapiens.

APP interacts with PRR14 (physical association). protein array, PMID 21832049